EF-P-lysyl-hydroxylysine (cpd36097) in ModelSEED biochemistry

formula C12H27N4O3R2, charge 3; SMILES *[NH2+][C@@H](CCC(O)NC(=O)C[C@H]([NH3+])CCC[NH3+])CC(*)=O

Synonyms: a [protein chain elongation factor EF-P]-N-(beta-lysyl)-5-hydroxy-L-lysine34; a [protein chain elongation factor EF-P]-N-(beta-lysyl)-delta-hydroxy-L-lysine34

MetaCyc EF-P-lysyl-hydroxylysine

Formed in:
- NADPH + O2 + H+ + BCCP-monomers <=> H2O + NADP + EF-P-lysyl-hydroxylysine (rxn43085)
- NADPH + O2 + H+ + EF-P-lysyl-lysine <=> H2O + NADP + EF-P-lysyl-hydroxylysine (rxn57803)